Automatic matches of the figure's words to Homo sapiens gene names (unchecked): LRP5, LRP6, APC, CTNNB1, ADA

Caption: Wnt/β-catenin pathway activation and inhibition. Activation of the Wnt signaling pathway leads to the formation of the Wnt-FZD-LRP complex, which suppresses GSK-3β activity, preventing normal phosphorylation of β-catenin and subsequent binding with TCF/LEF transcription factors in the nucleus to activate downstream target genes. Inhibition of the Wnt signaling pathway results in normal degradation of β-catenin, precluding its entry into the nucleus for transcription. TCF/LEF, T cell factor/lymphoid enhancer-binding factor; LRP, lipoprotein receptor-related protein; GSK-3β, glycogen synthase kinase-3β; FZD, frizzled; APC, adenomatous polyposis coli; CK1, casein kinase 1; DVL, dishevelled
Paper: Role of the Wnt signaling pathway in the complex microenvironment of breast cancer and prospects for therapeutic potential (Review). Meng Xuan Sun, et al. Int J Oncol. 2025 May;66(5). PMC12068849, F2
Pathway figure: Wnt/Beta-catenin pathway activation and inhibition
